Left side:
- L-aspartate [L-aspartate(1−)] (inside): CHEBI:29991; formula C4H6NO4, charge -1; SMILES [NH3+][C@@H](CC(=O)[O-])C(=O)[O-]
- L-phenylalanine [L-phenylalanine zwitterion] (outside): CHEBI:58095; formula C9H11NO2, charge 0; SMILES [NH3+][C@@H](Cc1ccccc1)C(=O)[O-]
Right side:
- L-aspartate [L-aspartate(1−)] (outside): CHEBI:29991; formula C4H6NO4, charge -1; SMILES [NH3+][C@@H](CC(=O)[O-])C(=O)[O-]
- L-phenylalanine [L-phenylalanine zwitterion] (inside): CHEBI:58095; formula C9H11NO2, charge 0; SMILES [NH3+][C@@H](Cc1ccccc1)C(=O)[O-]
Reaction SMILES (left to right): [NH3+][C@@H](CC(=O)[O-])C(=O)[O-].[NH3+][C@@H](CC1=CC=CC=C1)C(=O)[O-]>>[NH3+][C@@H](CC(=O)[O-])C(=O)[O-].[NH3+][C@@H](CC1=CC=CC=C1)C(=O)[O-]
Status: approved, transport across a membrane, chemically balanced.

Enzymes curated in Swiss-Prot (3 proteins, 3 organisms):
- Mus musculus (Mouse): Slc7a13, Solute carrier family 7 member 13 (Q91WN3; experimental; PMID:26739563)
- Homo sapiens (Human): SLC7A13, Solute carrier family 7 member 13 (Q8TCU3; by similarity)
- Rattus norvegicus (Rat): Slc7a13, Solute carrier family 7 member 13 (Q5RKI7; by similarity)

Literature: PMID:26739563

These participants make up RHEA:76327: L-aspartate(in) + L-phenylalanine(out) = L-aspartate(out) + L-phenylalanine(in)
